Organism: Wolbachia sp. subsp. Brugia malayi (strain TRS)

Sub-pathway: succinate from succinyl-CoA (ligase route)
Step 1 of 1: Succinate--CoA ligase [ADP-forming] subunit beta, gene sucC (Wbm0520), UniProt Q5GSB6, EC 6.2.1.5
  succinyl-CoA + ADP + phosphate => succinate + ATP + CoA [RHEA:17661]
  succinyl-CoA + GDP + phosphate => GTP + succinate + CoA [RHEA:22120]
  Cofactors: Mg(2+)
  Evidence for the pathway: by sequence model

Pathway: tricarboxylic acid cycle (carbohydrate metabolism) in Wolbachia sp. subsp. Brugia malayi (strain TRS).
